# XPC (XPC complex subunit, DNA damage recognition and repair factor)

Organism: Homo sapiens
Source: CollecTRI2
Regulator class: transcription cofactor
Content: signed links from curated resources and from text mining of abstracts (ExTRI2); counts in brackets are statements of an increase or a decrease

Activated targets (20):
- CEACAM3 (CEA cell adhesion molecule 3): ExTRI2; PMID 22213216
- IL6 (interleukin 6): ExTRI2 (2 up, 0 down); PMID 25982271
- H2AX (H2A.X variant histone): ExTRI2; PMID 33039876
- TP53 (tumor protein p53): ExTRI2 (3 up, 1 down); PMID 24258024, 9067411, 21056989, 11376686, 9540983, 10480037, 10749125, 10602497 and 5 more
- DDB2 (damage specific DNA binding protein 2): ExTRI2; PMID 19684342, 25628365
- CASP3 (caspase 3): ExTRI2; PMID 15353127
- TDG (thymine DNA glycosylase): ExTRI2 (3 up, 0 down); PMID 12505994, 20798892
- CDH1 (cadherin 1): ExTRI2 (5 up, 0 down); PMID 25871391
- NANOG (Nanog homeobox): ExTRI2; PMID 26627236
- OGG1 (8-oxoguanine DNA glycosylase): ExTRI2 (2 up, 1 down); PMID 26811994, 33329698, 16957781
- POU5F1 (POU class 5 homeobox 1): ExTRI2; PMID 27127517, 26627236
- BRCA1 (BRCA1 DNA repair associated): ExTRI2; PMID 30579971
- SOX2 (SRY-box transcription factor 2): ExTRI2; PMID 27127517, 26627236
- ITGB1 (integrin subunit beta 1): ExTRI2; PMID 12869216
- PPARGC1A (PPARG coactivator 1 alpha): ExTRI2 (4 up, 0 down); PMID 32639509
- SMUG1 (single-strand-selective monofunctional uracil-DNA glycosylase 1): ExTRI2; PMID 20798892
- MBP (myelin basic protein): ExTRI2; PMID 22393014
- POLM (DNA polymerase mu): ExTRI2; PMID 23922701
- ACP2 (acid phosphatase 2, lysosomal): ExTRI2; PMID 31865061
- ATM (ATM serine/threonine kinase): ExTRI2; PMID 27442013

Repressed targets (16):
- APRT (adenine phosphoribosyltransferase): ExTRI2; PMID 11408355
- MMP1 (matrix metallopeptidase 1): ExTRI2 (4 up, 2 down); PMID 21056989, 18469853
- POLB (DNA polymerase beta): ExTRI2; PMID 33329698
- MUTYH (mutY DNA glycosylase): ExTRI2; PMID 33329698
- GADD45A (growth arrest and DNA damage inducible alpha): ExTRI2; PMID 12767947
- LIG3 (DNA ligase 3): ExTRI2; PMID 33329698
- APEX1 (apurinic/apyrimidinic endodeoxyribonuclease 1): ExTRI2 (1 up, 2 down); PMID 26811994, 27262192, 33329698
- XRCC1 (X-ray repair cross complementing 1): ExTRI2; PMID 33329698
- POU1F1 (POU class 1 homeobox 1): ExTRI2; PMID 30579971
- CASP2 (caspase 2): ExTRI2, TRRUST (0 up, 4 down); PMID 22174370
- SNAI1 (snail family transcriptional repressor 1): ExTRI2; PMID 25871391
- HPRT1 (hypoxanthine phosphoribosyltransferase 1): ExTRI2 (0 up, 3 down); PMID 11408355, 11042691, 16094661
- CDKN2A (cyclin dependent kinase inhibitor 2A): ExTRI2; PMID 25437426
- CETN2 (centrin 2): ExTRI2; PMID 21676658, 23190348, 20388771, 24371720
- RNF111 (ring finger protein 111): TRRUST; PMID 23751493
- KIN (Kin17 DNA and RNA binding protein): ExTRI2, TRRUST (2 up, 1 down); PMID 12525703

Targets with no sign in the literature, given a positive sign by the database's default rules (8):
- KRAS (KRas proto-oncogene, GTPase): ExTRI2; PMID 35991047
- RHNO1 (RAD9-HUS1-RAD1 interacting nuclear orphan 1): ExTRI2; PMID 30295604
- CPD (carboxypeptidase D): TRRUST; PMID 12713809
- ADA (adenosine deaminase): ExTRI2; PMID 8972850
- ERCC3 (ERCC excision repair 3, TFIIH core complex helicase subunit): ExTRI2; PMID 22294771, 29018037
- MYC (MYC proto-oncogene, bHLH transcription factor): ExTRI2; PMID 27127517
- ATR (ATR checkpoint kinase): ExTRI2; PMID 27442013
- ERCC2 (ERCC excision repair 2, TFIIH core complex helicase subunit): ExTRI2; PMID 22294771
